Curated chemical-gene interactions, Comparative Toxicogenomics Database
Organism: organism not stated

Effects on cell and tissue processes:
- the compound analog results in increased positive regulation of angiogenesis (PMID 27806561)
- [[4-hydroxy-7-oxo-5-heptenoic acid lactone co-treated with Amines] results in increased chemical synthesis of the compound analog] which results in increased positive regulation of angiogenesis (PMID 27806561)

Compound: 2-(omega-carboxyethyl)pyrrole (MeSH C000602461)
